Ortholog: GntR family transcriptional regulator, glc operon transcriptional activator
KEGG ortholog K11474
Symbol: glcC

## Functional classification
  KEGG Orthology (KO) > Brite Hierarchies > Protein families: genetic information processing > Transcription factors
  Transcription factors > Prokaryotic type > Helix-turn-helix > GntR family

## Genes in model organisms
  Escherichia coli K-12 MG1655: glcC
  Pseudomonas aeruginosa PAO1: glcC

## Cross-references
  COG: COG2186

## References
  Pellicer MT et al. glc locus of Escherichia coli: characterization of genes encoding the subunits of glycolate oxidase and the glc regulator protein. J Bacteriol 178:2051-9 (1996) PMID:8606183
